MED12 and Cancer Drug Resistance
The Emerging Role of Mediator Complex Subunit 12 in Tumorigenesis and Response to Chemotherapeutics. Shengjie Zhang, et al. Cancer. ;126(5):939-948. PMC7021580, F3

In the canonical TGF-β pathway, TGF-βR2 activates TGF-βR1, which in turn phosphorylates Smad2 and Smad3. Smad2 and Smad3 then translocate to the nucleus and regulate the expression of TGF-β target genes. TGF-β signaling induces EMT through the phosphorylation of β-catenin, leading to the up-regulation of Snail, vimentin, and N-cadherin. Loss of MED12 causes drug resistance by increasing the level of TGFβR2, which activates the ERK and SMAD pathways. This leads to cell proliferation and features of EMT. Additionally, methylation of MED12 by CARM1 renders cancer cells sensitive to chemotherapy drugs through suppression of p21 transcription.

Candidate Homo sapiens genes, from OCR of the figure and alias matching: EGF, MED12, EGFR, TGFBR1, SMAD2, SMAD3, CTNNB1, SMAD4, CDH2, MED23, ELK1, CARM1
Candidate Mus musculus genes, from OCR of the figure and alias matching: Egf, Med12, Egfr, Tgfbr1, ras, Smad2, Smad3, Ctnnb1, Smad4, Cdh2, Med23, Carm1
